Organism: Homo sapiens
Source: CollecTRI
Content: signed transcription factor to target gene interactions collected from curated and text-mined resources

Activated targets (1):
- RFX6 (regulatory factor X6): ExTRI, NTNU curated; PMID 24390282

Repressed targets (4):
- CCND1 (cyclin D1): ExTRI, GOA; PMID 15126340
- MYC (MYC proto-oncogene, bHLH transcription factor): ExTRI, GEREDB; PMID 15126340
- TCF4 (transcription factor 4): GEREDB, SIGNOR, TRRUST; PMID 15126340, 15928669
- AR (androgen receptor): ExTRI, SIGNOR; PMID 15604291, 21267402

Targets with no sign in the literature, counted as activated by default (8):
- DISC1 (DISC1 scaffold protein): ExTRI; PMID 20454457
- DNMT3B (DNA methyltransferase 3 beta): ExTRI; PMID 22808286
- ESR1 (estrogen receptor 1): ExTRI; PMID 23832664
- GNA11 (G protein subunit alpha 11): ExTRI; PMID 20454457
- IL6 (interleukin 6): ExTRI; PMID 23832664
- KLK3 (kallikrein related peptidase 3): ExTRI; PMID 15604291
- MECP2 (methyl-CpG binding protein 2): ExTRI; PMID 24390282
- SLIT1 (slit guidance ligand 1): ExTRI; PMID 20454457

Transcription factor: HOXB13 (homeobox B13)
